Reaction: H2O + Angiotensin I <-> L-Histidine + Angiotensin II (SABIO-RK)
MetaNetX Reaction: MNXR130916

Homo sapiens: chymase (EC 3.4.21.39), CMA1 (P23946). Source: Multiple Determinants for theH igh Substrate Specificity of an Angiotensin II-forming Chymase from the Human Heart (PMID 1918036).
  - Angiotensin I + H2O => L-Histidine + Angiotensin II; tissue heart; rate law Michaelis-Menten; recombinant; pH 8, 37 °C; Km(Angiotensin I) 0.00031 ± 3e-05 M, concentration(Angiotensin I) 1e-05 to 0.0007 M, kcat 1.1 ± 0.1 s^-1, kcat/Km(Angiotensin I) 3500 M^-1 s^-1, concentration(unknown compound) 1.08e-10 to 2.165e-09 M